# Putative dimethyl sulfoxide reductase
Organism: Escherichia coli K-12
Complex Portal accession: CPX-6019
Also called: Putative selenate reductase complex

Probably required for the reduction of dimethyl sulfoxide (DMSO) to dimethyl sulfide (DMS) and other S- and N-oxide compounds during anaerobic growth. Has also been suggested to be a selenate reductase. The operon is induced under anaerobic conditions but is repressed by nitrate ions.

Gene Ontology: dimethyl sulfoxide reductase activity (GO:0009389); anaerobic respiration (GO:0009061); oxidoreductase complex (GO:1990204); selenate reductase activity (GO:0033797)

Components:
1. tetra-mu3-sulfido-tetrairon (CHEBI:49883)
2. Mo(=O)-bis(molybdopterin guanine dinucleotide)(4-) (CHEBI:60539)
3. ynfG (Probable anaerobic dimethyl sulfoxide reductase chain YnfG, UniProt P0AAJ1)
4. ynfH (Anaerobic dimethyl sulfoxide reductase chain YnfH, UniProt P76173)
5. ynfF (Probable dimethyl sulfoxide reductase chain YnfF, UniProt P77783)

EC: 1.8.99
Evidence: biological system reconstruction evidence based on inference from background scientific knowledge used in manual assertion (ECO:0005547)
References: PMID 14522592, PMID 19415239